Complex: Keratin-5 - Keratin-14 dimer complex
Organism: Homo sapiens
Complex Portal accession: CPX-888
Also called: K5/K14 complex
Assembly: Heterodimer

Part of the intermediate filaments of the cytoskeleton. Mostly found in skin. Mutations in either KRT5 or KRT14 can result in epidermolysis bullosa simplex (EBS).

Properties: Acidic (type I) and basic (type II) keratin proteins bind each other to form acidic-basic heterodimers that have a tri-domain structure: a head, a central rod, and a tail domain. Heterodimers associate to make keratin filaments (heteropolymers). The interface of the KRT5-KRT14 coiled-coil heterodimer has asymmetric salt bridges, hydrogen bonds and hydrophobic contacts, and its surface exhibits a notable charge polarization.

Gene Ontology: keratin filament (GO:0045095)

Components:
1. KRT14 (Keratin, type I cytoskeletal 14, UniProt P02533), 1 copy
2. KRT5 (Keratin, type II cytoskeletal 5, UniProt P13647), 1 copy

Disease: Epidermolysis bullosa simplex, Dowling-Meara type (DM-EBS) [Orphanet:79396]: a severe form of intraepidermal epidermolysis bullosa characterized by generalized herpetiform blistering, milia formation, dystrophic nails, and mucous membrane involvement.
PDB structures: 6jfv, 3tnu
Evidence: physical interaction evidence used in manual assertion (ECO:0000353); intact:EBI-15987967
References: PMID 31995743, PMID 22705788, PMID 26181054